OR2B11: pathway-derived functional interactions
Reactome functional interaction network. Organism: Homo sapiens.

OR2B11 is functionally linked, without direction, to [same complex, shared input] GNAL, GNB1, GNG13.